Inferred pathways for PET degradation contributed by the gut microbiomes of T
Perspectives on the microorganisms with the potentials of PET-degradation. Xiao-huan Liu, et al. Front Microbiol. 2025;16(NA). PMC11938130, F7

The inferred pathways for PET degradation contributed by the gut microbiomes of T. molitor larvae (A) and the host T. molitor larvae itself (B)
